Pathway: isopentenyl diphosphate biosynthesis via DXP pathway
Organism: Brachyspira hyodysenteriae (strain ATCC 49526 / WA1)

Class: Isoprenoid biosynthesis

Sub-pathway: isopentenyl diphosphate from 1-deoxy-D-xylulose 5-phosphate
Step 4 of 6: 2-C-methyl-D-erythritol 2,4-cyclodiphosphate synthase, gene ispF (BHWA1_01293), UniProt C0R0Y4, EC 4.6.1.12
  4-CDP-2-C-methyl-D-erythritol 2-phosphate = 2-C-methyl-D-erythritol 2,4-cyclic diphosphate + CMP [RHEA:23864]
  Cofactors: a divalent metal cation
  Function: Involved in the biosynthesis of isopentenyl diphosphate (IPP) and dimethylallyl diphosphate (DMAPP), two major building blocks of isoprenoid compounds. Catalyzes the conversion of 4-diphosphocytidyl-2-C-methyl-D-erythritol 2-phosphate (CDP-ME2P) to 2-C-methyl-D-erythritol 2,4-cyclodiphosphate (ME-CPP) with a corresponding release of cytidine 5-monophosphate (CMP).
  Evidence for the pathway: by sequence model
